Curated chemical-gene interactions, Comparative Toxicogenomics Database
Organism: Homo sapiens

The compound results in increased expression of mRNA:
- ADAM17 (PMID 37422542)

The compound results in increased expression of protein:
- ADAM17 (PMID 37422542)

Interactions in context:
- Acetylcysteine inhibits the reaction [the compound results in increased expression of ADAM17 mRNA] (PMID 37422542)
- Acetylcysteine inhibits the reaction [the compound results in increased expression of ADAM17 protein] (PMID 37422542)
- [Drugs, Chinese Herbal co-treated with the compound] results in increased expression of BID protein modified form (PMID 23811387)
- [Naphthoquinones co-treated with the compound] results in increased expression of BID protein modified form (PMID 23811387)
- [the compound co-treated with epinecidin-1, Epinephelus coioides] affects the expression of CAPN5 mRNA (PMID 19007829)
- [Drugs, Chinese Herbal co-treated with the compound] results in increased cleavage of and results in increased activity of CASP3 protein (PMID 23811387)
- [Naphthoquinones co-treated with the compound] results in increased cleavage of and results in increased activity of CASP3 protein (PMID 23811387)
- [the compound co-treated with epinecidin-1, Epinephelus coioides] affects the expression of CASP3 mRNA (PMID 19007829)
- the compound inhibits the reaction [bisphenol A promotes the reaction [Selenium deficiency results in decreased expression of CASP8 mRNA]] (PMID 37422542)
- the compound inhibits the reaction [bisphenol A promotes the reaction [Selenium deficiency results in decreased expression of CASP8 protein]] (PMID 37422542)
- the compound inhibits the reaction [[Simvastatin co-treated with Metformin] results in increased secretion of HMGB1 protein] (PMID 25412314)
- the compound inhibits the reaction [bisphenol A promotes the reaction [Selenium deficiency results in increased expression of HSP90AA1 mRNA]] (PMID 37422542)
- the compound inhibits the reaction [bisphenol A promotes the reaction [Selenium deficiency results in increased expression of HSP90AA1 protein]] (PMID 37422542)
- the compound inhibits the reaction [bisphenol A promotes the reaction [Selenium deficiency results in increased expression of HSPD1 mRNA]] (PMID 37422542)
- the compound inhibits the reaction [bisphenol A promotes the reaction [Selenium deficiency results in increased expression of HSPD1 protein]] (PMID 37422542)
- the compound inhibits the reaction [bisphenol A promotes the reaction [Selenium deficiency results in increased expression of IL1B mRNA]] (PMID 37422542)
- the compound inhibits the reaction [bisphenol A promotes the reaction [Selenium deficiency results in increased expression of IL1B protein]] (PMID 37422542)
- the compound inhibits the reaction [Particulate Matter results in increased expression of IL1B mRNA] (PMID 35247514)
- the compound inhibits the reaction [Particulate Matter results in increased secretion of IL1B protein] (PMID 35247514)
- the compound inhibits the reaction [bisphenol A promotes the reaction [Selenium deficiency results in increased expression of IL6 mRNA]] (PMID 37422542)
- the compound inhibits the reaction [bisphenol A promotes the reaction [Selenium deficiency results in increased expression of IL6 protein]] (PMID 37422542)
- the compound inhibits the reaction [Particulate Matter results in increased expression of IL6 mRNA] (PMID 35247514)
- the compound inhibits the reaction [Particulate Matter results in increased secretion of IL6 protein] (PMID 35247514)
- [Acetylcysteine co-treated with the compound] results in decreased expression of MIR26A1 (PMID 37422542)
- the compound inhibits the reaction [Betaxolol results in increased expression of and results in increased phosphorylation of MLKL protein] (PMID 38325520)
- the compound inhibits the reaction [bisphenol A promotes the reaction [Selenium deficiency results in increased expression of MLKL mRNA]] (PMID 37422542)
- the compound inhibits the reaction [bisphenol A promotes the reaction [Selenium deficiency results in increased expression of MLKL protein]] (PMID 37422542)
- the compound inhibits the reaction [Oleic Acid results in increased phosphorylation of MLKL protein] (PMID 36273635)
- the compound inhibits the reaction [Particulate Matter results in increased expression of MMP9 mRNA] (PMID 35247514)
- the compound inhibits the reaction [Particulate Matter results in increased secretion of MMP9 protein] (PMID 35247514)
- the compound inhibits the reaction [Particulate Matter results in decreased expression of MUC1 mRNA] (PMID 35247514)
- the compound inhibits the reaction [Particulate Matter results in decreased expression of MUC1 protein] (PMID 35247514)
- the compound inhibits the reaction [Particulate Matter results in decreased expression of MUC16 mRNA] (PMID 35247514)
- the compound inhibits the reaction [Particulate Matter results in decreased expression of MUC16 protein] (PMID 35247514)
- the compound inhibits the reaction [Particulate Matter results in decreased expression of MUC4 mRNA] (PMID 35247514)
- the compound inhibits the reaction [Particulate Matter results in decreased expression of MUC4 protein] (PMID 35247514)
- the compound inhibits the reaction [Fingolimod Hydrochloride results in increased cleavage of PARP1 protein] (PMID 25939952)
- [Drugs, Chinese Herbal co-treated with the compound] results in increased expression of PMAIP1 protein (PMID 23811387)
- [Naphthoquinones co-treated with the compound] results in increased expression of PMAIP1 protein (PMID 23811387)
- the compound inhibits the reaction [bisphenol A promotes the reaction [Selenium deficiency results in increased expression of PTGS2 mRNA]] (PMID 37422542)
- the compound inhibits the reaction [bisphenol A promotes the reaction [Selenium deficiency results in increased expression of PTGS2 protein]] (PMID 37422542)
- the compound inhibits the reaction [Betaxolol results in increased expression of RIPK1 protein] (PMID 38325520)
- the compound inhibits the reaction [bisphenol A promotes the reaction [Selenium deficiency results in increased expression of RIPK1 mRNA]] (PMID 37422542)
- the compound inhibits the reaction [bisphenol A promotes the reaction [Selenium deficiency results in increased expression of RIPK1 protein]] (PMID 37422542)
- the compound inhibits the reaction [Cadmium results in increased phosphorylation of RIPK1 protein] (PMID 35100813)
- the compound inhibits the reaction [Fingolimod Hydrochloride results in increased expression of RIPK1 protein] (PMID 25939952)
- the compound inhibits the reaction [Oleic Acid results in increased phosphorylation of RIPK1 protein] (PMID 36273635)
- the compound inhibits the reaction [[Simvastatin co-treated with Metformin] promotes the reaction [RIPK3 protein binds to RIPK1 protein]] (PMID 25412314)
- the compound inhibits the reaction [TNF protein results in increased expression of RIPK1 protein] (PMID 23000518)
- RIPK3 protein affects the reaction [the compound inhibits the reaction [[Simvastatin co-treated with Metformin] promotes the reaction [RIPK3 protein binds to RIPK1 protein]]] (PMID 25412314)
- the compound inhibits the reaction [Betaxolol results in increased expression of RIPK3 protein] (PMID 38325520)
- the compound inhibits the reaction [bisphenol A promotes the reaction [Selenium deficiency results in increased expression of RIPK3 mRNA]] (PMID 37422542)
- the compound inhibits the reaction [bisphenol A promotes the reaction [Selenium deficiency results in increased expression of RIPK3 protein]] (PMID 37422542)
- the compound inhibits the reaction [Cadmium results in increased expression of and results in increased phosphorylation of RIPK3 protein] (PMID 35100813)
- the compound inhibits the reaction [Oleic Acid results in increased phosphorylation of RIPK3 protein] (PMID 36273635)
- [N-(1,2,3,5,6,7-hexahydro-S-indacen-4-ylcarbamoyl)-4-(2-hydroxy-2-propanyl)-2-furansulfonamide co-treated with the compound] inhibits the reaction [bisphenol AF results in increased expression of SELP protein] (PMID 33662508)
- the compound inhibits the reaction [bisphenol AF results in increased expression of SELP protein] (PMID 33662508)
- the compound inhibits the reaction [Oleic Acid results in increased expression of SQSTM1 protein] (PMID 36273635)
- the compound inhibits the reaction [Particulate Matter results in increased expression of TNF mRNA] (PMID 35247514)
- the compound inhibits the reaction [Particulate Matter results in increased secretion of TNF protein] (PMID 35247514)
- the compound inhibits the reaction [Fingolimod Hydrochloride results in increased phosphorylation of TP53 protein] (PMID 25939952)

Effects on cell and tissue processes:
- the compound inhibits the reaction [Cadmium results in increased apoptotic chromosome condensation], in Kidney Tubules, Proximal, Epithelial Cells, Cell Line, Transformed (PMID 35100813)
- the compound inhibits the reaction [dactolisib promotes the reaction [Chloroquine results in increased apoptotic process]], in Brain, Cell Line, Tumor (PMID 23151917)
- the compound inhibits the reaction [Particulate Matter results in increased apoptotic process], in Cornea, Epithelial Cells (PMID 35247514)
- the compound inhibits the reaction [T-2 Toxin results in increased apoptotic process], in Chondrocytes, Cell Line, Transformed (PMID 39966150)
- the compound inhibits the reaction [isoliquiritigenin results in increased ATP metabolic process], in Neural Stem Cells, Cell Line, Tumor (PMID 30502331)
- the compound inhibits the reaction [[isoliquiritigenin results in increased ATP metabolic process] which results in decreased abundance of Adenosine Triphosphate], in Neural Stem Cells, Cell Line, Tumor (PMID 30502331)
- the compound inhibits the reaction [[bisphenol AF results in increased cell death] which results in increased lactate dehydrogenase activity], in Blood Platelets, Extracellular Space (PMID 33662508)
- the compound inhibits the reaction [IFNG protein results in increased cell death], in HeLa Cells (PMID 21576359)
- the compound inhibits the reaction [RELA mutant form promotes the reaction [IFNG protein results in increased cell death]], in HeLa Cells (PMID 21576359)
- the compound inhibits the reaction [SOD2 mutant form promotes the reaction [IFNG protein results in increased cell death]], in HeLa Cells (PMID 21576359)
- the compound inhibits the reaction [TNF protein results in increased cell death], in Fibroblasts, Cell Line, Tumor (PMID 23000518)
- the compound inhibits the reaction [[TNF protein co-treated with benzyloxycarbonyl-valyl-alanyl-aspartyl-fluoromethane] results in decreased cell growth], in U937 Cells (PMID 30890322)
- the compound affects the reaction [shikonin results in decreased cell population proliferation], in Stomach, Cell Line, Tumor (PMID 24463199)
- the compound inhibits the reaction [Fingolimod Hydrochloride results in decreased cell population proliferation], in Brain, Cell Line, Tumor (PMID 25939952)
- [the compound co-treated with 7,8-Dihydro-7,8-dihydroxybenzo(a)pyrene 9,10-oxide] results in decreased cellular metabolic process, in Neurons, Cell Line, Tumor (PMID 36450496)
- [the compound co-treated with benzyloxycarbonylvalyl-alanyl-aspartyl fluoromethyl ketone] inhibits the reaction [gentiopicroside results in decreased cellular metabolic process], in Leukocytes, Mononuclear (PMID 38852899)
- [the compound co-treated with benzyloxycarbonylvalyl-alanyl-aspartyl fluoromethyl ketone] inhibits the reaction [swertiamarin results in decreased cellular metabolic process], in Leukocytes, Mononuclear (PMID 38852899)
- [the compound co-treated with N-(1,2,3,5,6,7-hexahydro-S-indacen-4-ylcarbamoyl)-4-(2-hydroxy-2-propanyl)-2-furansulfonamide] inhibits the reaction [bisphenol AF results in decreased cellular metabolic process], in Blood Platelets (PMID 33662508)
- the compound inhibits the reaction [bisphenol AF results in decreased cellular metabolic process], in Blood Platelets (PMID 33662508)
- the compound inhibits the reaction [Cadmium results in decreased cellular metabolic process], in Kidney Tubules, Proximal, Epithelial Cells, Cell Line, Transformed (PMID 35100813)
- the compound inhibits the reaction [Cisplatin results in decreased cellular metabolic process], in Kidney Tubules, Proximal, Epithelial Cells, Cell Line, Transformed (PMID 34785303)
- the compound inhibits the reaction [epinecidin-1, Epinephelus coioides results in decreased cellular metabolic process], in Astrocytes, Cell Line, Tumor (PMID 31758921)
- the compound inhibits the reaction [Particulate Matter results in decreased cellular metabolic process], in Cornea, Epithelial Cells (PMID 35247514)
- the compound inhibits the reaction [[Simvastatin co-treated with Metformin] results in decreased cellular metabolic process], in Prostate, Cell Line, Tumor (PMID 25412314)
- the compound inhibits the reaction [T-2 Toxin results in decreased cellular metabolic process], in Chondrocytes, Cell Line, Transformed (PMID 39966150)
- the compound promotes the reaction [2-(4-iodo-2,5-dimethoxyphenyl)-N-(2-methoxybenzyl)ethanamine results in decreased cellular metabolic process], in Neurons, Cell Line, Tumor (PMID 39956257)
- the compound promotes the reaction [4-iodo-2,5-dimethoxy-beta-phenethylamine results in decreased cellular metabolic process], in Neurons, Cell Line, Tumor (PMID 39956257)
- RIPK3 protein affects the reaction [the compound inhibits the reaction [[Simvastatin co-treated with Metformin] results in decreased cellular metabolic process]], in Prostate, Cell Line, Tumor (PMID 25412314)
- the compound inhibits the reaction [TNF protein affects cellular respiration], in Fibroblasts, Cell Line, Tumor, Mitochondria (PMID 23000518)
- the compound inhibits the reaction [bisphenol AF results in increased lactate dehydrogenase activity], in Blood Platelets, Extracellular Space (PMID 33662508)
- the compound inhibits the reaction [Particulate Matter results in increased mitochondrial depolarization], in Cornea, Epithelial Cells, Mitochondria (PMID 35247514)
- the compound inhibits the reaction [Dasatinib results in increased necroptotic process], in Embryo, Mammalian, Myocytes, Cardiac, Cell Line (PMID 30086328)
- the compound inhibits the reaction [[Simvastatin co-treated with Metformin] results in increased necrotic cell death], in Prostate, Cell Line, Tumor (PMID 25412314)
- the compound inhibits the reaction [tert-Butylhydroperoxide results in increased necrotic cell death], in Keratinocytes, Cell Line (PMID 28975372)
- RIPK3 protein affects the reaction [the compound inhibits the reaction [[Simvastatin co-treated with Metformin] results in increased necrotic cell death]], in Prostate, Cell Line, Tumor (PMID 25412314)
- the compound inhibits the reaction [Acetaldehyde results in increased negative regulation of cell population proliferation], in Hep G2 Cells (PMID 35595033)
- the compound inhibits the reaction [Acetaldehyde results in increased negative regulation of cell population proliferation], in Hepatocytes, Cell Line (PMID 35595033)
- the compound inhibits the reaction [Ethanol results in increased negative regulation of cell population proliferation], in Hep G2 Cells (PMID 35595033)
- the compound inhibits the reaction [Ethanol results in increased negative regulation of cell population proliferation], in Hepatocytes, Cell Line (PMID 35595033)
- the compound inhibits the reaction [Oleic Acid results in increased negative regulation of mitochondrial membrane potential], in Kidney Tubules, Proximal, Cell Line (PMID 36273635)
- the compound inhibits the reaction [Oleic Acid results in increased negative regulation of mitophagy], in Kidney Tubules, Proximal, Cell Line (PMID 36273635)
- the compound results in increased negative regulation of necroptotic process, in Neural Stem Cells, Cell Line, Tumor (PMID 30238673)
- the compound results in increased negative regulation of necroptotic process, in Liver, Cell Line (PMID 35595033)
- the compound results in increased negative regulation of necroptotic process, in Hep G2 Cells (PMID 35595033)
- [N-(1,2,3,5,6,7-hexahydro-S-indacen-4-ylcarbamoyl)-4-(2-hydroxy-2-propanyl)-2-furansulfonamide co-treated with the compound] inhibits the reaction [bisphenol AF results in increased phosphatidylserine exposure on blood platelet], in Blood Platelets (PMID 33662508)
- the compound inhibits the reaction [bisphenol AF results in increased phosphatidylserine exposure on blood platelet], in Blood Platelets (PMID 33662508)
- the compound inhibits the reaction [Oleic Acid results in increased positive regulation of apoptotic process], in Kidney Tubules, Proximal, Cell Line (PMID 36273635)
- the compound results in increased positive regulation of apoptotic process, in Neural Stem Cells, Cell Line, Tumor (PMID 30238673)
- the compound inhibits the reaction [1-Methyl-4-phenylpyridinium results in increased positive regulation of cell death], in Neuroepithelial Cells, Cell Line, Tumor (PMID 25693864)
- the compound inhibits the reaction [Diquat results in increased positive regulation of cell death], in Neuroepithelial Cells, Cell Line, Tumor (PMID 25693864)
- the compound inhibits the reaction [Rotenone results in increased positive regulation of cell death], in Neuroepithelial Cells, Cell Line, Tumor (PMID 25693864)
- the compound inhibits the reaction [sodium arsenite affects positive regulation of cell death], in Prostate, Cell Line, Tumor (PMID 24100277)
- the compound analog inhibits the reaction [3-beta-(2-(diethylamino)ethoxy)androst-5-en-17-one results in increased positive regulation of necroptotic process], in Neural Stem Cells, Cell Line, Tumor (PMID 27756839)
- the compound analog inhibits the reaction [Phenylpropanolamine results in increased positive regulation of necroptotic process], in Neural Stem Cells, Cell Line, Tumor (PMID 27756839)
- the compound inhibits the reaction [bisphenol A results in increased positive regulation of necroptotic process], in Neural Stem Cells, Cell Line, Tumor (PMID 30238673)
- the compound inhibits the reaction [[Selenium deficiency co-treated with bisphenol A] results in increased positive regulation of necroptotic process], in Pulmonary Artery, Endothelial Cells, Cell Line (PMID 37422542)
- Acetylcysteine inhibits the reaction [the compound results in increased positive regulation of reactive oxygen species biosynthetic process], in Pulmonary Artery, Endothelial Cells, Cell Line (PMID 37422542)
- the compound inhibits the reaction [Oleic Acid results in increased positive regulation of reactive oxygen species biosynthetic process], in Kidney Tubules, Proximal, Cell Line (PMID 36273635)
- the compound results in increased positive regulation of reactive oxygen species biosynthetic process, in Pulmonary Artery, Endothelial Cells, Cell Line (PMID 37422542)
- the compound inhibits the reaction [TNF protein results in increased reactive oxygen species biosynthetic process], in Fibroblasts, Cell Line, Tumor (PMID 23000518)
- the compound inhibits the reaction [Fingolimod Hydrochloride results in increased reactive oxygen species metabolic process], in Brain, Cell Line, Tumor (PMID 25939952)
- the compound inhibits the reaction [[Particulate Matter affects reactive oxygen species metabolic process] which results in increased abundance of Reactive Oxygen Species], in Cornea, Epithelial Cells, Intracellular Space (PMID 35247514)
- the compound analog inhibits the reaction [3-beta-(2-(diethylamino)ethoxy)androst-5-en-17-one affects regulation of ATP metabolic process], in Neural Stem Cells, Cell Line, Tumor (PMID 27756839)
- the compound analog inhibits the reaction [[3-beta-(2-(diethylamino)ethoxy)androst-5-en-17-one affects regulation of ATP metabolic process] which results in decreased abundance of Adenosine Triphosphate], in Neural Stem Cells, Cell Line, Tumor (PMID 27756839)
- the compound analog inhibits the reaction [Phenylpropanolamine affects regulation of ATP metabolic process], in Neural Stem Cells, Cell Line, Tumor (PMID 27756839)
- the compound analog inhibits the reaction [[Phenylpropanolamine affects regulation of ATP metabolic process] which results in decreased abundance of Adenosine Triphosphate], in Neural Stem Cells, Cell Line, Tumor (PMID 27756839)
- the compound affects the reaction [shikonin affects regulation of mitochondrial membrane potential], in Stomach, Cell Line, Tumor (PMID 24463199)
- the compound inhibits the reaction [TNF protein results in increased release of cytochrome c from mitochondria], in Fibroblasts, Cell Line, Tumor (PMID 23000518)

Compound: necrostatin-1 (MeSH C507699)
